phenylacetyl-CoA dehydrogenase
Rhea reaction RHEA:15705

Enzyme classification: EC 1.17.5.1, phenylacetyl-CoA dehydrogenase
Equation: phenylacetyl-CoA + 2 a ubiquinone + H2O = phenylglyoxylyl-CoA + 2 a ubiquinol
Participants:
- phenylacetyl-CoA [phenylacetyl-CoA(4−)]: CHEBI:57390; formula C29H38N7O17P3S, charge -4; SMILES CC(C)(COP(=O)([O-])OP(=O)([O-])OC[C@H]1O[C@@H](n2cnc3c(N)ncnc32)[C@H](O)[C@@H]1OP(=O)([O-])[O-])[C@@H](O)C(=O)NCCC(=O)NCCSC(=O)Cc1ccccc1
- H2O [water]: CHEBI:15377; formula H2O, charge 0; SMILES O
- 2 x a ubiquinone: POLYMER:9565; formula C9H10O4(C5H8)n, charge (0)(0)n; polymer of CHEBI:16389
- phenylglyoxylyl-CoA [phenylglyoxylyl-CoA(4−)]: CHEBI:58811; formula C29H36N7O18P3S, charge -4; SMILES CC(C)(COP(=O)([O-])OP(=O)([O-])OC[C@H]1O[C@@H](n2cnc3c(N)ncnc32)[C@H](O)[C@@H]1OP(=O)([O-])[O-])[C@@H](O)C(=O)NCCC(=O)NCCSC(=O)C(=O)c1ccccc1
- 2 x a ubiquinol: POLYMER:9566; formula C9H12O4(C5H8)n, charge (0)(0)n; polymer of CHEBI:17976
Status: approved, chemically balanced.
Gene Ontology function: GO:0033789 phenylacetyl-CoA dehydrogenase activity
Cross-references: MetaCyc 1.17.5.1-RXN; KEGG R07222

Literature: PMID:10336636, PMID:9575237
